Curated chemical-gene interactions, Comparative Toxicogenomics Database
Organism: Rattus norvegicus

The compound results in increased expression of protein:
- Ccnb1, Ccnd1, Mdm2, Mdm4 (PMID 28414026)

The compound results in decreased activity of protein:
- Cyp1a2 (PMID 26278343)

The compound results in increased expression of mRNA:
- Nos3 (PMID 19570671)

The compound binds to protein:
- Sirt3 (PMID 37944786)

The compound results in decreased expression of mRNA:
- Slc22a2 (PMID 28414026)

Interactions in context:
- the compound promotes the reaction [Cisplatin results in increased expression of ABCC2 mRNA] (PMID 28414026)
- the compound promotes the reaction [Cisplatin results in increased expression of ABCC4 mRNA] (PMID 28414026)
- the compound inhibits the reaction [Cisplatin results in increased expression of BAX protein] (PMID 28414026)
- the compound promotes the reaction [Cisplatin results in increased expression of BCL2 protein] (PMID 28414026)
- the compound inhibits the reaction [Cisplatin results in increased expression of CASP3 protein modified form] (PMID 28414026)
- the compound inhibits the reaction [Cisplatin results in increased expression of HAVCR1 mRNA] (PMID 28414026)
- the compound inhibits the reaction [Glucose results in decreased expression of HMOX1 mRNA] (PMID 37944786)
- the compound inhibits the reaction [Glucose results in decreased expression of NGF mRNA] (PMID 37944786)
- the compound inhibits the reaction [Glucose results in decreased secretion of and results in decreased expression of NGF protein] (PMID 37944786)
- the compound results in increased phosphorylation of and results in increased activity of NOS3 protein (PMID 19570671)
- the compound inhibits the reaction [Glucose results in decreased expression of PPARGC1A mRNA] (PMID 37944786)
- the compound inhibits the reaction [Glucose results in decreased expression of PPARGC1A protein] (PMID 37944786)
- the compound inhibits the reaction [Glucose results in decreased expression of SIRT1 mRNA] (PMID 37944786)
- the compound inhibits the reaction [Glucose results in decreased expression of SIRT1 protein] (PMID 37944786)
- the compound inhibits the reaction [Glucose results in decreased expression of SIRT3 mRNA] (PMID 37944786)
- the compound inhibits the reaction [Glucose results in decreased expression of SIRT3 protein] (PMID 37944786)
- the compound inhibits the reaction [Glucose results in decreased expression of SOD1 mRNA] (PMID 37944786)
- the compound inhibits the reaction [Glucose results in decreased expression of SOD1 protein] (PMID 37944786)
- the compound inhibits the reaction [Glucose results in decreased expression of SOD2 mRNA] (PMID 37944786)
- the compound inhibits the reaction [Glucose results in decreased expression of SOD2 protein] (PMID 37944786)
- the compound inhibits the reaction [Glucose results in decreased expression of TFAM mRNA] (PMID 37944786)
- the compound inhibits the reaction [Glucose results in decreased expression of TFB2M mRNA] (PMID 37944786)
- the compound inhibits the reaction [Cisplatin results in increased expression of TP53 protein] (PMID 28414026)

Effects on cell and tissue processes:
- the compound results in decreased beta-N-acetylhexosaminidase activity, in Granulocytes (PMID 34415362)
- the compound inhibits the reaction [Cisplatin results in decreased creatinine metabolic process], in Plasma (PMID 28414026)
- the compound inhibits the reaction [[Cisplatin results in decreased creatinine metabolic process] which results in increased abundance of Creatinine], in Plasma (PMID 28414026)
- the compound inhibits the reaction [Glucose results in increased negative regulation of ATP biosynthetic process], in Schwann Cells (PMID 37944786)
- the compound results in increased negative regulation of calcium ion import, in Granulocytes (PMID 34415362)
- the compound inhibits the reaction [Glucose results in increased positive regulation of apoptotic process], in Schwann Cells (PMID 37944786)
- the compound results in increased positive regulation of cell population proliferation, in Kidney (PMID 28414026)
- the compound inhibits the reaction [Glucose results in increased positive regulation of mitochondrial depolarization], in Schwann Cells (PMID 37944786)
- the compound inhibits the reaction [Glucose results in increased positive regulation of reactive oxygen species biosynthetic process], in Schwann Cells (PMID 37944786)
- the compound inhibits the reaction [[Glucose results in increased positive regulation of reactive oxygen species biosynthetic process] which results in increased abundance of Malondialdehyde], in Schwann Cells (PMID 37944786)
- the compound inhibits the reaction [Cisplatin results in decreased urate metabolic process], in Plasma (PMID 28414026)
- the compound inhibits the reaction [[Cisplatin results in decreased urate metabolic process] which results in increased abundance of Urea], in Plasma (PMID 28414026)
- the compound promotes the reaction [Cisplatin results in decreased xenobiotic transmembrane transport], in Kidney (PMID 28414026)
- the compound promotes the reaction [[Cisplatin results in decreased xenobiotic transmembrane transport] which results in decreased uptake of Metformin], in Kidney (PMID 28414026)
- the compound results in decreased xenobiotic transmembrane transport, in Kidney (PMID 28414026)
- [the compound results in decreased xenobiotic transmembrane transport] which results in decreased abundance of Cisplatin, in Kidney (PMID 28414026)

Compound: formononetin (MeSH C007768)
